Representation of metabolic pathway performed on KEGG website
Insight into the Lifestyle of Amoeba Willaertia magna during Bioreactor Growth Using Transcriptomics and Proteomics. Issam Hasni, et al. Microorganisms. 2020 May;8(5):771. PMC7285305, F6

Representation of metabolic pathway performed on KEGG website. The map shows the pathway of secondary metabolite biosynthesis. In red color are represented the enzymes found in transcriptome and proteome of W. magna.
